rhophilin-2
KEGG ortholog K28056
Symbol: RHPN2

Functional classification
  KEGG Orthology (KO) > Brite Hierarchies > Protein families: genetic information processing > Membrane trafficking
  Membrane trafficking > Endosome - Lysosome transport > Others > Others

Genes in model organisms
  Homo sapiens (human): RHPN2
  Mus musculus (house mouse): Rhpn2
  Drosophila melanogaster (fruit fly): Rhp
  Rattus norvegicus (rat): Rhpn2
  Danio rerio (zebrafish): rhpn2

References
  Mircescu H et al. Identification and characterization of a novel activated RhoB binding protein containing a PDZ domain whose expression is specifically modulated in thyroid  cells by cAMP. Eur J Biochem 269:6241-9 (2002) doi:10.1046/j.1432-1033.2002.03343.x
